Organism: Xanthobacter versatilis

Sub-pathway: D-glyceraldehyde 3-phosphate and glycerone phosphate from D-glucose
Step 2 of 4: Glucose-6-phosphate isomerase, gene pgi (Xaut_1250), UniProt A7IEQ6, EC 5.3.1.9
  alpha-D-glucose 6-phosphate = beta-D-fructose 6-phosphate [RHEA:11816]
  Location: Cytoplasm
  Function: Catalyzes the reversible isomerization of glucose-6-phosphate to fructose-6-phosphate.
  Evidence for the pathway: by sequence model

Sub-pathway: D-glyceraldehyde 3-phosphate from glycerone phosphate
Step 1 of 1: Triosephosphate isomerase, gene tpiA (Xaut_4380), UniProt A7INK7, EC 5.3.1.1
  D-glyceraldehyde 3-phosphate = dihydroxyacetone phosphate [RHEA:18585]
  Location: Cytoplasm
  Function: Involved in the gluconeogenesis. Catalyzes stereospecifically the conversion of dihydroxyacetone phosphate (DHAP) to D-glyceraldehyde-3-phosphate (G3P).
  Evidence for the pathway: by sequence model

Sub-pathway: pyruvate from D-glyceraldehyde 3-phosphate
Step 2 of 5: Phosphoglycerate kinase, gene pgk (Xaut_3076), UniProt A7IJW3, EC 2.7.2.3
  (2R)-3-phosphoglycerate + ATP = (2R)-3-phospho-glyceroyl phosphate + ADP [RHEA:14801]
  Location: Cytoplasm
  Evidence for the pathway: by sequence model
Step 3 of 5: 2,3-bisphosphoglycerate-dependent phosphoglycerate mutase, gene gpmA (Xaut_0360), UniProt A7IC75, EC 5.4.2.11
  (2R)-2-phosphoglycerate = (2R)-3-phosphoglycerate [RHEA:15901]
  Function: Catalyzes the interconversion of 2-phosphoglycerate and 3-phosphoglycerate.
  Evidence for the pathway: by sequence model
Step 4 of 5: Enolase, gene eno (Xaut_4289), UniProt A7INB6, EC 4.2.1.11
  (2R)-2-phosphoglycerate = phosphoenolpyruvate + H2O [RHEA:10164]
  Cofactors: Mg(2+)
  Location: Cytoplasm. Secreted. Cell surface
  Function: Catalyzes the reversible conversion of 2-phosphoglycerate (2-PG) into phosphoenolpyruvate (PEP). It is essential for the degradation of carbohydrates via glycolysis.
  Evidence for the pathway: by sequence model

Pathway: glycolysis (carbohydrate degradation) in Xanthobacter versatilis.
